Text mining of the figure suggests these Homo sapiens genes: TLR4, MYD88, STING1, SQSTM1, INSR, GSDMD
Text mining of the figure suggests these Mus musculus genes: Myd88, Sting1, Sqstm1, Insr, Gsdmd

Caption: There are two mechanisms by which macrophages release SQSTM1 into the extracellular environment (active secretion or passive release). Extracellular LPS induces SQSTM1 lysosomal secretion by activating the TLR4-MYD88-STING1 pathway, while intracellular LPS triggers the pyroptotic release of SQSTM1 by activating the CASP11-GSDMD-GSDMD-N pathway []. After its release, SQSTM1 binds to the receptor INSR to activate the NFκB pathway, causing the polarization of pro-inflammatory macrophages (aka ‘M1’), and finally mediating septic death in mice through excessive inflammation and coagulation []. Abbreviations: CASP11, caspase 11; GSDMD, gasdermin D; INSR, insulin receptor; LPS, lipopolysaccharides; MYD88, MYD88 innate immune signal transduction adaptor; NFKB, nuclear factor-κB; PLCG1, phospholipase C gamma 1; ROS, reactive oxygen species; STING1, stimulator of interferon response CGAMP interactor 1; SQSTM1, sequestosome 1; TLR4, toll like receptor 4.
Paper: Emerging mechanisms of immunocoagulation in sepsis and septic shock. Daolin Tang, et al. Trends Immunol. ;42(6):508-522. PMC8436187, F3
Pathway figure: Release and activity of SQSTM1 in mouse sepsis
